Efr3a (MGI:MGI:1923990)
GO-CAM causal activity model. Organism: Mus musculus.

Annotated activities:
- Efr3a acts causally upstream of or within cell-cell adhesion [sequence orthology: GO_REF:0000008]
- Efr3a has protein homodimerization activity [sequence orthology: GO_REF:0000008]
Other statements:
- Efr3a (located in cornified envelope) [sequence orthology: GO_REF:0000008]
- Efr3a (located in intracellular anatomical structure) [direct assay: PMID 15363888]
- Efr3a (located in plasma membrane) [direct assay: PMID 15363888]